EC 1.14.18.1: tyrosinase (BRENDA) (part 17 of 21)
Reaction: 2 L-dopa + O2 = 2 dopaquinone + 2 H2O

Wang, R.; Chai, W.M.; Yang, Q.; Wei, M.K.; Peng, Y. 2-(4-Fluorophenyl)-quinazolin-4(3H)-one as a novel tyrosinase inhibitor Synthesis, inhibitory activity, and mechanism (2016), Bioorg. Med. Chem., 24, 4620-4625 .
Organisms: Agaricus bisporus
Natural substrates and products: 2 L-dopa + O2 -> 2 dopaquinone + 2 H2O
Metals and ions: Cu2+ (a copper-containing enzyme)
Inhibitors (-): 2-(4-fluorophenyl)-quinazolin-4(3H)-one (synthesis of the tyrosinase inhibitor, inhibits the diphenolase activity of tyrosinase. Structure analysis by 1H and 13C NMR spectroscopy, Fourier transform infrared spectroscopy (FTIR), and high resolution mass spectrometry. Molecular docking simulation analysis and inhibition mechanism, a mixed-type inhibitor exerting reversible inhibition, overview. The inhibitor does not reduce the amount of the enzyme, but decreases the enzyme activity for the oxidation of L-dopa)
Ki: inhibition kinetic analysis, overview
IC50: 0.12 mM for 2-(4-fluorophenyl)-quinazolin-4(3H)-one (pH and temperature not specified in the publication)
Source tissue: commercial preparation
Names used: mushroom tyrosinase

Channar, P.A.; Saeed, A.; Larik, F.A.; Rafiq, M.; Ashraf, Z.; Jabeen, F.; Fattah, T.A. Synthesis, computational studies and enzyme inhibitory kinetics of substituted methyl[(2-(4-dimethylamino-benzylidene)-hydrazono)-4-oxo-thiazolidin-5-ylidene]acetates as mushroom tyrosinase inhibitors (2017), Bioorg. Med. Chem., 25, 5929-5938 .
Organisms: Agaricus bisporus
Natural substrates and products: 2 L-dopa + O2 -> 2 dopaquinone + 2 H2O; tyrosine + O2 -> dopaquinone + H2O
Metals and ions: Cu2+ (a copper-containing enzyme)
Inhibitors (-): (2-([4-(4-methoxy-benzyloxy)-benzylidene]-hydrazono)-4-oxothiazolidin-5-ylidene)-acetic acid methyl ester; (2-[(2-hydroxy-benzylidene)-hydrazono]-4-oxo-thiazolidin-5-ylidene)-acetic acid methyl ester; (2-[(5-methyl-furan-2-ylmethylene)-hydrazono]-4-oxothiazolidin-5-ylidene)-acetic acid methyl ester; (4-oxo-2-[(1H-pyrrol-2-ylmethylene)-hydrazono]-thiazolidin-5-ylidene)-acetic acid methyl ester; (4-oxo-2-[(3-phenyl-allylidene)-hydrazono]-thiazolidin-5-ylidene)-acetic acid methyl ester; kojic acid; methyl (Z)-2-((E)-2-(((E)-(5-bromothiophen-2-yl)methylene)hydrazono)-4-oxothiazolidin-5-ylidene)acetate; methyl (Z)-2-((E)-2-(((E)-4-(dimethylamino)benzylidene)hydrazono)-4-oxothiazolidin-5-ylidene)acetate; synthesis, computational studies and enzyme inhibitory kinetics of substituted methyl[(2-(4-dimethylamino-benzylidene)-hydrazono)-4-oxo-thiazolidin-5-ylidene]acetates as mushroom tyrosinase inhibitors, pharmacophore modeling and molecular docking studies using mushroom tyrosinase structure, PDB ID 2Y9X, as template, overview. Two-dimensional quantitative structure-activity relationship modeling. Inhibition of the diphenolase activity. The thiazolidinone derivatives are synthesized by condensation of substituted thiosemicarbazones with dimethyl acetylenedicarboxylate 4. The thiosemicarbazones are synthesized as intermediates by acid catalyzed condensation of thiosemicarbazide with a range of substituted aromatic aldehydes; [2-(furan-2-ylmethylene-hydrazono)-4-oxo-thiazolidin-5-ylidene]-acetic acid methyl ester; [2-[(4-benzyloxy-benzylidene)-hydrazono]-4-oxo-thiazolidin-5-ylidene]-acetic acid methyl ester; [4-oxo-2-(pyridin-4-ylmethylene-hydrazono)-thiazolidin-5-ylidene]-acetic acid methyl ester (non-competitive inhibition)
Ki: 0.0015 mM for [4-oxo-2-(pyridin-4-ylmethylene-hydrazono)-thiazolidin-5-ylidene]-acetic acid methyl ester (pH 6.8, 25°C, substrate L-DOPA)
IC50: 0.0032 mM for [4-oxo-2-(pyridin-4-ylmethylene-hydrazono)-thiazolidin-5-ylidene]-acetic acid methyl ester (pH 6.8, 25°C, substrate L-DOPA); 0.0498 mM for (2-[(5-methyl-furan-2-ylmethylene)-hydrazono]-4-oxothiazolidin-5-ylidene)-acetic acid methyl ester (pH 6.8, 25°C, substrate L-DOPA); 0.0501 mM for (4-oxo-2-[(1H-pyrrol-2-ylmethylene)-hydrazono]-thiazolidin-5-ylidene)-acetic acid methyl ester (pH 6.8, 25°C, substrate L-DOPA); 0.0753 mM for [2-(furan-2-ylmethylene-hydrazono)-4-oxo-thiazolidin-5-ylidene]-acetic acid methyl ester (pH 6.8, 25°C, substrate L-DOPA); 0.101 mM for methyl (Z)-2-((E)-2-(((E)-4-(dimethylamino)benzylidene)hydrazono)-4-oxothiazolidin-5-ylidene)acetate (pH 6.8, 25°C, substrate L-DOPA); 0.142 mM for [2-[(4-benzyloxy-benzylidene)-hydrazono]-4-oxo-thiazolidin-5-ylidene]-acetic acid methyl ester (pH 6.8, 25°C, substrate L-DOPA); 0.208 mM for (4-oxo-2-[(3-phenyl-allylidene)-hydrazono]-thiazolidin-5-ylidene)-acetic acid methyl ester (pH 6.8, 25°C, substrate L-DOPA); 0.298 mM for (2-([4-(4-methoxy-benzyloxy)-benzylidene]-hydrazono)-4-oxothiazolidin-5-ylidene)-acetic acid methyl ester (pH 6.8, 25°C, substrate L-DOPA); 0.349 mM for methyl (Z)-2-((E)-2-(((E)-(5-bromothiophen-2-yl)methylene)hydrazono)-4-oxothiazolidin-5-ylidene)acetate (pH 6.8, 25°C, substrate L-DOPA)
Source tissue: commercial preparation
Names used: mushroom tyrosinase

Oyama, T.; Yoshimori, A.; Takahashi, S.; Yamamoto, T.; Sato, A.; Kamiya, T.; Abe, H.; Abe, T.; Tanuma, S.I. Structural insight into the active site of mushroom tyrosinase using phenylbenzoic acid derivatives (2017), Bioorg. Med. Chem. Lett., 27, 2868-2872 .
Organisms: Agaricus bisporus
Natural substrates and products: 2 L-dopa + O2 -> 2 dopaquinone + 2 H2O; tyrosine + O2 -> dopaquinone + H2O
Metals and ions: Cu2+ (a copper-containing enzyme)
Inhibitors (-): 4'-hydroxy-[1,1'-biphenyl]-2-carboxylic acid; 4'-hydroxy-[1,1'-biphenyl]-3-carboxylic acid; 4'-hydroxy-[1,1'-biphenyl]-4-carboxylic acid (binding mode, modeling); 4'-methoxy-[1,1'-biphenyl]-2-carboxylic acid; 4'-methoxy-[1,1'-biphenyl]-3-carboxylic acid; 4'-methoxy-[1,1'-biphenyl]-4-carboxylic acid (binding mode, modeling); both 4'-hydroxylation and methoxylation of 4-phenylbenzoic acid increase the inhibitory activity of phenylbenzoic acid isomers against mushroom tyrosinase, molecular inhibition mechanism involving the copper ions of the enzyme, overview. Arg268 fixes the angle of the aromatic ring of Phe264, and Val248 and is supposed to interact with the inhibitors as a hydrophobic manner. 4'-Hydroxylation but not methoxylation of 2-phenylbenzoic acid appears inhibitory activity. The interactions of Asn260 and Phe264 in the active site with the adequate-angled biphenyl group are involved in the inhibitory activities of the modified phenylbenzoic acid isomers by parallel and T-shaped Pi-Pi interactions, respectively; [1,1''-biphenyl]-3-carboxylic acid (little availability of the carboxylic acid group in 2-phenylbenzooic acid to chelate with cupric ions in the active site); [1,1'-biphenyl]-2-carboxylic acid; [1,1'-biphenyl]-4-carboxylic acid
IC50: 0.00697 mM for [1,1''-biphenyl]-3-carboxylic acid (pH 6.5, 30°C); 0.01059 mM for 4'-hydroxy-[1,1'-biphenyl]-3-carboxylic acid (pH 6.5, 30°C); 0.0147 mM for 4'-hydroxy-[1,1'-biphenyl]-4-carboxylic acid (pH 6.5, 30°C); 0.0153 mM for 4'-methoxy-[1,1'-biphenyl]-3-carboxylic acid (pH 6.5, 30°C); 0.0153 mM for 4'-methoxy-[1,1'-biphenyl]-4-carboxylic acid (pH 6.5, 30°C); 0.06324 mM for [1,1'-biphenyl]-4-carboxylic acid (pH 6.5, 30°C); 0.1 mM for [1,1'-biphenyl]-2-carboxylic acid (above, pH 6.5, 30°C); 0.1 mM for 4'-methoxy-[1,1'-biphenyl]-2-carboxylic acid (above, pH 6.5, 30°C); 0.1 mM for 4'-hydroxy-[1,1'-biphenyl]-2-carboxylic acid (pH 6.5, 30°C)
Source tissue: commercial preparation
pH optimum: 6.5 (assay at)
Temperature optimum: 30 °C (assay at)
Names used: mushroom tyrosinase

Radhakrishnan, S.K.; Shimmon, R.G.; Conn, C.; Baker, A.T. Inhibitory kinetics of azachalcones and their oximes on mushroom tyrosinase a facile solid-state synthesis (2016), Chem. Biodivers., 13, 531-538 .
Organisms: Agaricus bisporus
Natural substrates and products: 2 L-dopa + O2 -> 2 dopaquinone + 2 H2O
Metals and ions: Cu2+ (a copper-containing enzyme)
Inhibitors (-): (1E,2E)-3-(2,4-dimethoxyphenyl)-N-hydroxy-1-(pyridin-2-yl)prop-2-en-1-imine (52.5% inhibition at 50 mM); (2E)-1-(2-hydroxyphenyl)-3-(pyridin-2-yl)prop-2-en-1-one (59.2% inhibition at 50 mM); (2E)-1-(2-hydroxyphenyl)-3-(pyridin-3-yl)prop-2-en-1-one (55.9% inhibition at 50 mM); (2E)-1-(2-hydroxyphenyl)-3-(pyridin-4-yl)prop-2-en-1-one (48.9% inhibition at 50 mM); (2E)-1-(3-hydroxynaphthalen-2-yl)-3-(pyridin-2-yl)prop-2-en-1-one (49.5% inhibition at 50 mM); (2E)-1-(3-hydroxynaphthalen-2-yl)-3-(pyridin-3-yl)prop-2-en-1-one (59.2% inhibition at 50 mM); (2E)-1-(3-hydroxynaphthalen-2-yl)-3-(pyridin-4-yl)prop-2-en-1-one (42.7% inhibition at 50 mM); (2E)-3-(2,4-dimethoxyphenyl)-1-(pyridin-2-yl)prop-2-en-1-one (12.3% inhibition at 50 mM); (2E)-3-[4-(dimethylamino)phenyl]-1-(pyridin-2-yl)prop-2-en-1-one (16.9% inhibition at 50 mM); 2-[(1E,2E)-N-hydroxy-3-(pyridin-2-yl)prop-2-enimidoyl]phenol (77.5% inhibition at 50 mM, reversible competitive inhibition); 2-[(1E,2E)-N-hydroxy-3-(pyridin-3-yl)prop-2-enimidoyl]phenol (80.6% inhibition at 50 mM, reversible competitive inhibition); 2-[(1E,2E)-N-hydroxy-3-(pyridin-4-yl)prop-2-enimidoyl]phenol (69.8% inhibition at 50 mM); 3-[(1E,2E)-N-hydroxy-3-(pyridin-2-yl)prop-2-enimidoyl]naphthalen-2-ol (58.2% inhibition at 50 mM); 3-[(1E,2E)-N-hydroxy-3-(pyridin-3-yl)prop-2-enimidoyl]naphthalen-2-ol (62.6% inhibition at 50 mM); 3-[(1E,2E)-N-hydroxy-3-(pyridin-4-yl)prop-2-enimidoyl]naphthalen-2-ol (57.5% inhibition at 50 mM); 4-[(1E,3E)-3-(hydroxyimino)-3-(pyridin-2-yl)prop-1-en-1-yl]-N,N-dimethylaniline (50.6% inhibition at 50 mM); kojic acid (42.8% inhibition at 50 mM, competitive inhibition); inhibitory kinetics of azachalcones and their oximes on mushroom tyrosinase, solid-state-based mechanochemical synthesis process, and analysis of the inhibition mechanism, overview. The 2'-OH group substituted on ring A is an important design element in achieving enhanced tyrosinase inhibition. The presence of a pyridinyl skeleton results in an improved tyrosinase effect. The pyridinyl N-atom of substituted azachalcone derivatives can possibly get protonated at physiological pH or might be available to coordinate the Cu-atoms existing in the tyrosinase active site
Ki: inhibition kinetics; 0.0025 mM for 2-[(1E,2E)-N-hydroxy-3-(pyridin-3-yl)prop-2-enimidoyl]phenol (pH 6.8, 30°C); 0.0051 mM for 2-[(1E,2E)-N-hydroxy-3-(pyridin-2-yl)prop-2-enimidoyl]phenol (pH 6.8, 30°C); 0.0088 mM for kojic acid (pH 6.8, 30°C)
IC50: 0.0127 mM for 2-[(1E,2E)-N-hydroxy-3-(pyridin-3-yl)prop-2-enimidoyl]phenol (pH 6.8, 30°C); 0.0153 mM for 2-[(1E,2E)-N-hydroxy-3-(pyridin-2-yl)prop-2-enimidoyl]phenol (pH 6.8, 30°C); 0.0373 mM for kojic acid (pH 6.8, 30°C)
Source tissue: commercial preparation
Names used: mushroom tyrosinase

Abbas, Q.; Raza, H.; Hassan, M.; Phull, A.R.; Kim, S.J.; Seo, S.Y. Acetazolamide inhibits the level of tyrosinase and melanin an enzyme kinetic, in vitro, in vivo, and in silico studies (2017), Chem. Biodivers., 14, e1700117 .
Organisms: Agaricus bisporus, Danio rerio, Homo sapiens
Natural substrates and products: 2 L-dopa + O2 -> 2 dopaquinone + 2 H2O [Homo sapiens, Agaricus bisporus, Danio rerio]
Metals and ions: Cu2+ (a copper-containing enzyme) [Homo sapiens, Agaricus bisporus, Danio rerio]
Inhibitors (-): 2-acetylamino-1,3,4-thiadiazole-5-sulfonamide (acetazolamide or ACZ, in vitro, in vivo studies, and in silico docking studies. Inhibition kinetics, noncompetitive inhibition. Molecular dynamics simulations, overview) [Agaricus bisporus]; 2-acetylamino-1,3,4-thiadiazole-5-sulfonamide (acetazolamide or ACZ, in vitro, in vivo studies, and in silico docking studies, His244, Asn260 and His85 are the major interacting residues in the binding site of the protein. Inhibition kinetics, acetazolamide is a noncompetitive inhibitor without cytotoxic effect. Molecular dynamics simulations, overview) [Danio rerio]; 2-acetylamino-1,3,4-thiadiazole-5-sulfonamide (acetazolamideor ACZ, in vitro, in vivo, and in silico studies, inhibition kinetics. Acetazolamide is a a noncompetitive inhibitor without cytotoxic effect showing inhibition of tyrosinase expression in L-DOPA-induced melanoma. Molecular dynamics simulations, overview) [Homo sapiens]; arbutin [Danio rerio, Homo sapiens]; hydroquinone [Danio rerio, Homo sapiens]; kojic acid [Agaricus bisporus, Danio rerio, Homo sapiens]
Ki: 0.007895 mM for 2-acetylamino-1,3,4-thiadiazole-5-sulfonamide (pH 6.8, 25°C) [Homo sapiens]; 0.01261 mM for 2-acetylamino-1,3,4-thiadiazole-5-sulfonamide (pH 6.8, 25°C) [Agaricus bisporus]; 0.01684 mM for kojic acid (pH 6.8, 25°C) [Homo sapiens]
KM: 0.172 mM for L-Dopa (pH 6.8, 25°C) [Agaricus bisporus]
Function: malfunction (after 72 h of treatment with inhibitors acetazolamide and kojic acid, acetazolamide at 0.04 mM significantly decreases the embryos pigmentation to 40.8% of untreated embryos, while kojic acid at 0.04 mM decreases only 25.0% of pigmentation. Phenotype, overview) [Danio rerio]; malfunction (enzyme inhibition reduces melanogenesis) [Homo sapiens]; molecular docking and molecular dynamic simulation [Homo sapiens, Danio rerio]
Localisation: membrane (membrane-bound) [Homo sapiens, Agaricus bisporus, Danio rerio]
Source tissue: A-375 cell [Homo sapiens]; commercial preparation [Agaricus bisporus]; melanoma cell [Homo sapiens]; skin [Homo sapiens, Danio rerio]
pH optimum: 6.8 (assay at) [Homo sapiens, Agaricus bisporus]
Temperature optimum: 25 °C (assay at) [Agaricus bisporus]; 25 °C (in vitro assay at) [Homo sapiens]; 37 °C (in vivo assay at) [Homo sapiens]
Application: drug development (acetazolamide is a good candidate for the inhibition of melanin biosynthesis. and might be used as a lead for developing the drugs for treatment of hyperpigmentary disorders and skin whitening) [Homo sapiens]
Names used: mushroom tyrosinase [Agaricus bisporus]

Brasil, E.M.; Canavieira, L.M.; Cardoso, E.T.C.; Silva, E.O.; Lameira, J.; Nascimento, J.L.M.; Eifler-Lima, V.L.; Macchi, B.M.; Sriram, D.; Bernhardt, P.V.; Silva, J.R.A.; Williams, C.M.; Alves, C.N. Inhibition of tyrosinase by 4H-chromene analogs Synthesis, kinetic studies, and computational analysis (2017), Chem. Biol. Drug Des., 90, 804-810 .
Organisms: Agaricus bisporus
Natural substrates and products: 2 L-dopa + O2 -> 2 dopaquinone + 2 H2O; the enzyme catalyzes the oxidation of both monophenols (cresolase or monophenolase activity) and o-diphenols (catecholase or diphenolase activity) into reactive o-quinones; tyrosine + O2 -> dopaquinone + H2O
Metals and ions: Cu2+ (a binuclear copper enzyme. In the catalytic site of TYR, the bivalent copper ions are chelated by three individual histidine residues, overview)
Inhibitors (-): 2-(chloromethyl)-10-(2-fluorophenyl)-7,7-dimethyl-6,7,8,10-tetrahydropyrano[3,2-b]chromene-4,9-dione; 2-(chloromethyl)-10-(4-fluorophenyl)-7,7-dimethyl-6,7,8,10-tetrahydropyrano[3,2-b]chromene-4,9-dione (i.e. DHPC04, binding mode of R-DHPC04 and S-DHPC04 on the catalytic site of the enzyme, interactions between DHPC04 and residues His243 and Asn260); 2-(hydroxymethyl)-7,7-dimethyl-10-phenyl-6,7,8,10-tetrahydropyrano[3,2-b]chromene-4,9-dione (weak inhibition); 4-(2-(hydroxymethyl)-7,7-dimethyl-4,9-dioxo-4,6,7,8,9,10-hexahydropyrano[3,2-b]chromen-10-yl)benzonitrile; kojic acid (binding mode on the catalytic site of the enzyme); inhibition of tyrosinase by 4H-chromene analogues, synthesis, kinetic studies, and computational analysis, overview. Dihydropyrano[3,2-b] chromenediones (DHPCs), which are considered 4H-chromenes, are an important class of fused oxygenated heterocycles that are synthesized via a one-pot three-component reaction of kojic acid, an aldehyde and a 1,3-dione. Molecular docking and molecular modeling using the enzyme crystal structure, PDB ID 2Y9X, as template; tropolone
Ki: inhibition kinetics; 0.005 mM for kojic acid (pH 7.2, temperature not specified in the publication); 0.006 mM for 4-(2-(hydroxymethyl)-7,7-dimethyl-4,9-dioxo-4,6,7,8,9,10-hexahydropyrano[3,2-b]chromen-10-yl)benzonitrile (pH 7.2, temperature not specified in the publication); 0.009 mM for 2-(chloromethyl)-10-(2-fluorophenyl)-7,7-dimethyl-6,7,8,10-tetrahydropyrano[3,2-b]chromene-4,9-dione (pH 7.2, temperature not specified in the publication); 0.8 mM for tropolone (pH 7.2, temperature not specified in the publication); 2.4 mM for 2-(hydroxymethyl)-7,7-dimethyl-10-phenyl-6,7,8,10-tetrahydropyrano[3,2-b]chromene-4,9-dione (pH 7.2, temperature not specified in the publication)
Function: metabolism (tyrosinase is a rate-limiting enzyme for controlling the production of melanin. The melanogenesis begins with the conversion of the amino acid L-tyrosine to L-3,4-dihydroxyphenylalanine (L-DOPA) catalyzed by tyrosinase (TYR). The regulation of the TYR activity is directly connected with melanin biosynthesis)
Source tissue: commercial preparation
Molecular weight: 128000 Da
pH optimum: 7.2 (assay at)
Names used: AbTYR; mushroom tyrosinase; tyr

Dolinska, M.B.; Wingfield, P.T.; Sergeev, Y.V. Purification of recombinant human tyrosinase from insect larvae infected with the baculovirus vector (2017), Curr. Protoc. Protein Sci., 89, 15.1-6.15.12 .
Organisms: Homo sapiens
Protein: TYR (P14679)
Natural substrates and products: 2 L-dopa + O2 -> 2 dopaquinone + 2 H2O; tyrosine + O2 -> dopaquinone + H2O
Metals and ions: Cu2+ (a copper-containing enzyme, the two copper ions (CuA and CuB) essential for activity)
KM: Michaelis-Menten kinetics
Specific activity: 350.02 µmol/min/mg (purified recombinant wild-type intra-melanosomal domain, pH 7.4, 37°C)
Function: malfunction (mutations in the tyrosinase gene cause oculocutaneous albinism type 1 (OCA1), an autosomal recessive disease associated with reduced melanin pigment in the hair, skin, and eyes and decreased quality of vision); malfunction (oculocutaneous albinism Type 1 (OCA1) is an autosomal recessive disorder caused by mutations in the tyrosinase gene. Two subtypes of OCA1 exxist, severe OCA1A with complete absence of tyrosinase activity and less severe OCA1B with residual tyrosinase activity. The recombinant OCA1A mutants expressed in insect cells show very low protein expression, protein yield, and are enzymatically inactive, while mutants mimicking OCA1B are biochemically similar to the wild-type, but exhibit lower specific activities and protein stabilities than the wild-type enzyme. OCA1A mutations inactivate tyrosinase and result in severe phenotype, while OCA1B mutations partially inactive tyrosinase and results in OCA1B albinism); metabolism (tyrosinase catalyzes the first two steps of the melanin synthesis pathway: hydroxylation of L-tyrosine to L-3,4-dihydroxyphenylalanine, L-DOPA, monophenolase or cresolase activity, EC1.14.18.1, and the subsequent oxidation of L-DOPA to dopaquinone, diphenol oxidase or catecholase activity, EC 1.10.3.1); homology model of human tyrosinase incorporated into the phospholipid membrane, overview; structure homology modeling of wild-type an dmutant enzymes; physiological function (the enzyme catalyzes the oxidation of L-tyrosine (monophenol substrate) and L-3,4-dihydroxyphenylalanine (L-DOPA, diphenol substrate) to form dopaquinone. The monophenolase and diphenol oxidase activities are linked to the tyrosinase active site, which is composed of six histidine residues that coordinate two copper ions (CuA and CuB) essential for activity)
Localisation: melanosome; membrane (membrane associated enzyme, deletion of the anchoring helix does not affect the tyrosinase activity); membrane (tyrosinase is a membrane glycoprotein)
Post-translational modification: glycoprotein (tyrosinase is a membrane glycoprotein); glycoprotein (tyrosinase is a membrane-associated glycoprotein. The purified recombinant human tyrosinase is a soluble monomeric glycoprotein. N-Glycosylation of tyrosinase appears critical for enzyme stability and enzymatic function)
Variants: generation of the recombinant human tyrosinase intra-melanosomal domain and mutant variants, which mimic genetic changes in both subtypes of OCA1 patients, by site-directed mutagenesis and recombinant expression in insect cells. The recombinant OCA1A show very low protein expression, protein yield, and are enzymatically inactive, while mutants mimicking OCA1B are biochemically similar to the wild-type, but exhibit lower specific activities and protein stabilities than the wild-type enzyme; the strategy of deleting the membrane-anchoring helix is standard to simplify handling of protein. Deletion of the anchoring helix of the human tyrosinase does not affect the tyrosinase activity; P406L (a phenotype OCA1A-related mutant, inactive mutant); R402Q (a phenotype OCA1A-related mutant, inactive mutant); R422Q (a phenotype OCA1A-related mutant, inactive mutant); R422W (a phenotype OCA1A-related mutant, inactive mutant); R77Q (a phenotype OCA1A-related mutant, inactive mutant); T373K (a phenotype OCA1A-related mutant, inactive mutant)
Subunits: x * 56630, recombinant enzyme, SDS-PAGE; monomer (x * 57000, recombinant enzyme, SDS-PAGE)
pH optimum: 7.4 (assay at)
Temperature optimum: 37 °C (assay at)
Cloning: gene TYR, DNA and amino acid sequence determinatin and analysis, sequence comparisons, recombinant expression of His-tagged intra-melanosomal domain wild-type and mutant variants OCA1A and OCA1B in Trichoplusia ni insect cells using the baculovirus transfection method; recombinant expression of His-tagged intra-melanosomal domain of wild-type tyrosinase and temperature-sensitive OCA1-related mutant R422Q and in whole-insect Trichoplusia ni via transfection with baculovius
Purification: recombinant His-tagged intra-melanosomal domain of wild-type tyrosinase and temperature-sensitive OCA1-related mutant R422Q from whole-insect Trichoplusia ni by nickel affinity chromatography, tag cleavage by TEV protease, dialysis, and two steps of gel filtration, 98.73% purity. The purified recombinant human tyrosinase is a soluble monomeric glycoprotein with an activity that mirrors the tyrosinase in vivo function; recombinant His-tagged intra-melanosomal domain wild-type and mutant variants OCA1A and OCA1B in Trichoplusia ni insect cells by nickel affinity chromatography, ultrafiltration, and gel filtration
Renaturation: all proteins including hTyrCtr and OCA1B-related mutant variants are a subjected to equilibrium unfolding/refolding using 0.001 mM protein in 10 mM phosphate buffer, pH 7.4, 5 h at 8 M urea, followed by dilution with 10 mM phosphate buffer, pH 7.4 to 0-8 M urea and incubated for 24 h at room temperature
Names used: catecholase; cresolase; Diphenol oxidase; L-DOPA monophenolase; OCA1; tyr

Zaidi, K.U.; Ali, A.S.; Ali, S.A. Purification and characterization of melanogenic enzyme tyrosinase from button mushroom (2014), Enzyme Res., 2014, 120739 .
Organisms: Agaricus bisporus
Natural substrates and products: 2 L-dopa + O2 -> 2 dopaquinone + 2 H2O
KM: 0.933 mM for L-Dopa (pH 7.0, 35°C)
Specific activity: 52.19 µmol/min/mg (purified native enzyme, pH 7.0, 35°C)
Subunits: x * 95000, SDS-PAGE
pH optimum: 7
pH range: 4-10 (activity range, profile overview)
Temperature optimum: 35 °C
Temperature range: 30-65 °C (activity range, profile overview)
Thermal stability: 30-65 °C (purified native enzyme, about 35% of tyrosinase activity is still present at 55°C, but activity is lost at 65°C)
Purification: native enzyme 16.36fold by ammonium sulfate fractionation, dialysis, gel filtration, and anion exchange chromatography
Application: medicine (tyrosinase purified from Agaricus bisporus is a potential source for medical applications)

Nokinsee, D.; Shank, L.; Lee, V.S.; Nimmanpipug, P. Estimation of inhibitory effect against tyrosinase activity through homology modeling and molecular docking (2015), Enzyme Res., 2015, 262364 .
Organisms: Agaricus bisporus, Homo sapiens
Protein: TYR (P14679) [Homo sapiens]
Natural substrates and products: 2 L-dopa + O2 -> 2 dopaquinone + 2 H2O [Agaricus bisporus, Homo sapiens]; tyrosine + O2 -> dopaquinone + H2O [Agaricus bisporus, Homo sapiens]
Inhibitors (-): arbutin (a glycosylated benzoquinone, ascorbic acid reduces melanin formation via reduction of dopaquinone) [Agaricus bisporus, Homo sapiens]; ascorbic acid [Agaricus bisporus, Homo sapiens]; kojic acid [Agaricus bisporus, Homo sapiens]; automated docking calculations for inhibitor docking to the enzyme structure model, molecular dynamics, overview. Intermolecular interactions and effectiveness of specific inhibition [Agaricus bisporus]; automated docking calculations for inhibitor docking to the enzyme structure model, molecular dynamics, overview. Intermolecular interactions and effectiveness of specific inhibition. Residues N81, N260, H263, and M280 are involved in the binding of inhibitors to mushroom tyrosinase. E195 and H208 are important residues in bacterial tyrosinase, while E230, S245, N249, H252, V262, and S265 bind to inhibitors and are important in forming Pi interaction in human tyrosinase [Homo sapiens]; tropolone [Agaricus bisporus, Homo sapiens]
Function: metabolism (tyrosinase is a key enzyme in melanogenesis. The catalysis of L-tyrosine to L-dopa is the rate-limiting step of the enzymatic pathway in melanin formation) [Agaricus bisporus, Homo sapiens]; homology modeling of the enzyme sructure using the crystal structure of bacterial tyrosinase from Bacillus megaterium as template, PDB ID 3NQ1 [Agaricus bisporus, Homo sapiens]; physiological function (tyrosinase is a key enzyme in melanogenesis, which is essential for pigmentation. The catalysis of L-tyrosine to L-dopa is the rate-limiting step of the enzymatic pathway in melanin formation. Tyrosinase is also an important factor in wound healing and cuticle formation in arthropods and browning in plants) [Agaricus bisporus, Homo sapiens]
Source tissue: commercial preparation [Agaricus bisporus]
Subunits: three-dimensional modeling of tyrosinase [Agaricus bisporus, Homo sapiens]
pH optimum: 7.4 (assay at) [Agaricus bisporus, Homo sapiens]
Temperature optimum: 40 °C [Agaricus bisporus]; 50 °C [Homo sapiens]
Names used: mushroom tyrosinase [Agaricus bisporus]; tyr [Homo sapiens]

Uemit Uenal, M.; Sener, A. Effect of harvest year on biochemical properties of Narince grape (Vitis vinifera l. cv. Narince) polyphenol oxidase (2014), Eur. Food Res. Technol., 238, 613-619 .
Organisms: Vitis vinifera
Protein: cv. Narince, harvested from the Anatolia plateau south of the mountains near the Black Sea shores, Tokat Province
Natural substrates and products: polyphenol oxidase is a copper-containing enzyme that, in the presence of oxygen, catalyses the hydroxylation of monophenols to o-diphenols (cresolase activity) and the oxidation of o-diphenols to their corresponding o-quinones (catecholase activity)
Substrates and products: 2 4-methylcatechol + O2 -> 2 4-methyl-1,2-benzoquinone + 2 H2O; 2 catechol + O2 -> 2 1,2-benzoquinone + 2 H2O; caffeic acid + O2 -> ? + 2 H2O; substrate specificity in descendent order of activity from Vmax/Km: caffeic acid, 4-methylcatechol, catechol, pyrogallol; pyrogallol + O2 -> ? + 2 H2O
Metals and ions: Cu2+ (a copper-containing enzyme)
Inhibitors (-): ascorbic acid (50% and 78% inhibition at 1 mM for the cv. Narince samples from 2006 and 2007, respectively); L-cysteine (52% and 76% inhibition at 1 mM for the cv. Narince samples from 2006 and 2007, respectively); no inhibition by citric acid. The mode of action of inhibitors differs from each other. Ascorbic acid and metabisulfite are reducing agents, which can either reduce o-quinones to colourless diphenols or react irreversibly with o-quinones to form stable colourless; Sodium metabisulfite (49% and 74% inhibition at 1 mM for the cv. Narince samples from 2006 and 2007, respectively)
Function: physiological function (in plants, PPO is predominantly located in the chloroplast thylakoid membranes, and its phenolic substrates are mainly located in the vacuoles but, following any treatment that damages the cells, the enzyme and substrates may come into contact, leading to rapid oxidation of the phenols)
Localisation: chloroplast; thylakoid membrane
Source tissue: berry; fruit
pH optimum: 5.5
pH range: 3.4-6.3 (over 50% of maximal activity within this range)
Temperature optimum: 45 °C
Temperature range: 20-70 °C (over 50% of maximal activity within this range)
Thermal stability: 70 °C (half-lives of the cv. Narince samples from 2006 and 2007 are 57 min and 28 min, respectively); 75 °C (half-lives of the cv. Narince samples from 2006 and 2007 are 28 min and 13 min, respectively); 80 °C (half-lives of the cv. Narince samples from 2006 and 2007 are 13 min and 4 min, respectively)
Names used: polyphenol oxidase; PPO

Larik, F.A.; Saeed, A.; Channar, P.A.; Muqadar, U.; Abbas, Q.; Hassan, M.; Seo, S.Y.; Bolte, M. Design, synthesis, kinetic mechanism and molecular docking studies of novel 1-pentanoyl-3-arylthioureas as inhibitors of mushroom tyrosinase and free radical scavengers (2017), Eur. J. Med. Chem., 141, 273-281 .
Organisms: Agaricus bisporus
Inhibitors (-): 1-pentanoyl-3-(2,3-dichlorophenyl)thiourea; 1-pentanoyl-3-(2,4,6-trimethylphenyl)thiourea; 1-pentanoyl-3-(2,4-dinitrophenyl)thiourea; 1-pentanoyl-3-(2,6-dibromo-4-fluorophenyl)thiourea; 1-pentanoyl-3-(3-nitrophenyl)thiourea; 1-pentanoyl-3-(4-bromo-2-fluorophenyl)thiourea; 1-pentanoyl-3-(4-bromophenyl)thiourea; 1-pentanoyl-3-(4-chlorophenyl)thiourea; 1-pentanoyl-3-(4-methoxyphenyl)thiourea (noncompetitive inhibition, docking interaction analysis between 1-pentanoyl-3-(4-methoxyphenyl)thiourea and mushroom tyrosinase); 1-pentanoyl-3-(4-nitrophenyl)thiourea; kojic acid; design, synthesis, kinetic mechanism, and molecular docking studies of 1-pentanoyl-3-arylthioureas as inhibitors of mushroom tyrosinase and free radical scavengers, structure activity relationships, overview
Ki: inhibition kinetics; 0.0011-0.0016 mM for 1-pentanoyl-3-(4-methoxyphenyl)thiourea (pH 6.8, 25°C)
IC50: 0.0016 mM for 1-pentanoyl-3-(4-methoxyphenyl)thiourea (pH 6.8, 25°C); 0.0023 mM for 1-pentanoyl-3-(4-chlorophenyl)thiourea (pH 6.8, 25°C); 0.0034 mM for 1-pentanoyl-3-(4-bromophenyl)thiourea (pH 6.8, 25°C); 0.0065 mM for 1-pentanoyl-3-(4-bromo-2-fluorophenyl)thiourea (pH 6.8, 25°C); 0.0078 mM for 1-pentanoyl-3-(2,3-dichlorophenyl)thiourea (pH 6.8, 25°C); 0.008 mM for 1-pentanoyl-3-(4-nitrophenyl)thiourea (pH 6.8, 25°C); 0.0101 mM for 1-pentanoyl-3-(2,4-dinitrophenyl)thiourea (pH 6.8, 25°C); 0.0166 mM for 1-pentanoyl-3-(3-nitrophenyl)thiourea (pH 6.8, 25°C); 0.0195 mM for 1-pentanoyl-3-(2,6-dibromo-4-fluorophenyl)thiourea (pH 6.8, 25°C); 0.0197 mM for 1-pentanoyl-3-(2,4,6-trimethylphenyl)thiourea (pH 6.8, 25°C)
Source tissue: commercial preparation
pH optimum: 6.8 (assay at)
Temperature optimum: 25 °C (assay at)
Names used: mushroom tyrosinase

Fronk, P.; Hartmann, H.; Bauer, M.; Solem, E.; Jaenicke, E.; Tenzer, S.; Decker, H. Polyphenoloxidase from Riesling and Dornfelder wine grapes (Vitis vinifera) is a tyrosinase (2015), Food Chem., 183, 49-57 .
Organisms: Vitis vinifera
Protein: cvs. Riesling and Dornfelder
Natural substrates and products: 2 L-dopa + O2 -> 2 dopaquinone + 2 H2O; polyphenoloxidases, PPOs, from Dornfelder and Riesling grapes display both monophenolase and diphenolase activity
Substrates and products: 4-coumaric acid + O2 -> ?; tyramine + O2 -> ?
Metals and ions: Cu2+ (two copper ions, CuA and CuB)
KM: 0.0077 mM for tyramine (pH 5.0, 25°C); 0.0161 mM for L-Dopa (pH 5.0, 25°C)
kcat: 2.88 s-1 for tyramine (pH 5.0, 25°C); 72.12 s-1 for L-Dopa (pH 5.0, 25°C)
kcat/KM: 374 mM-1 s-1 for tyramine (pH 5.0, 25°C); 4479.5 mM-1 s-1 for L-Dopa (pH 5.0, 25°C)
Function: evolution (the enzyme belongs to the type-3 copper protein family); molecular dynamic analysis indicate that the hydroxyl group of monophenolic substrates can bind to copper ion CuA after the flexible but sterically hindering Phe259 swings away on a picosecond time scale. The hydroxide is replaced by a peroxide ion bridging CuA with CuB. The substrate 4-coumaric acid is orientated in a similar position as described previously for tyrosine which hydroxylic oxygen is pointing to the free coordination point above CuA and the phenolic ring was in a Pi-Pi interaction with the imidazol ring of His243, molecular dynamic simulations, overview; physiological function (polyphenoloxidases (PPO) of the type-3 copper protein family are considered to be catecholoxidases catalyzing the oxidation of o-diphenols to their corresponding quinones)
Source tissue: berry; fruit
Subunits: monomer (1 * 38000-40000, SDS-PAGE)
Molecular weight: 38000 Da (analytical ultracentrifugation, native PAGE, and gel filtration)
pH optimum: 5 (assay at)
Temperature optimum: 25 °C (assay at)
Names used: polyphenoloxidase; PPO